MNXR102742: PI45PLC 18 2 18 2

Reaction: 1D-myo-inositol 1,4,5-trisphosphate + Dag hs 18 2 18 2 = Pail45p hs 18 2 18 2 + H2O
Not balanced or not checked.
Compounds:
- 1D-myo-inositol 1,4,5-trisphosphate (MNXM1103971; chebi:203600), C6H9O15P3, charge -6, SMILES O=P([O-])([O-])O[C@@H]1[C@H](O)[C@H](O)[C@@H](OP(=O)([O-])[O-])[C@H](OP(=O)([O-])[O-])[C@H]1O
- Dag hs 18 2 18 2 (MNXM146139; biggM:dag_hs_18_2_18_2)
- Pail45p hs 18 2 18 2 (MNXM147565; biggM:pail45p_hs_18_2_18_2)
- H2O (WATER; mnx:WATER), H2O, charge 0, SMILES [H]O[H]

The same reaction in each source database:
- BiGG PI45PLC_18_2_18_2 (PI45PLC 18 2 18 2): H+ + 1D myo Inositol 1 4 5 trisphosphate C6H9O15P3 + Dag hs 18 2 18 2[c] = H2O H2O + Pail45p hs 18 2 18 2[c]
